D-alanine metabolism in an unnamed organism
Subsystem of Jerby2010_Liver_Metabolism (BioModels MODEL1009150002), a genome-scale metabolic model of an unnamed organism. It holds 3 reactions and 3 genes.

- D-Alanine [cytoplasm] -> D-Alanine [peroxisome]. D-Alanine transport to perixosome, no gene assigned.
- D-Alanine + H2O + O2 -> Hydrogen peroxide + Ammonium + Pyruvate in the peroxisome. D-Alanine Oxidase (x) (EC 1.4.3.19, 1.4.3.3), encoded by 1610.1.
- H+ [cytoplasm] + Pyruvate [cytoplasm] <-> H+ [peroxisome] + Pyruvate [peroxisome]. pyruvate peroxisomal transport via proton symport, encoded by (6566.1) or (9194.1).